Calcium-Sensing Receptor and Regulation of WNK Kinases in the Kidney
Calcium-Sensing Receptor and Regulation of WNK Kinases in the Kidney. Daria S. Ostroverkhova, et al. Cells. 2020 Jul;9(7):1644. PMC7407487, F4

Schematic drawing showing effects of calcium-sensing receptor (CaSR) activation on the with-no-lysine [K] kinases (WNKs) signaling in the thick ascending limb (TAL; left side of the panel) and distal convoluted tubule (DCT; right side of the panel) cells. In TAL, CaSR resides in the basolateral membrane. Stimulation of the receptor leads to enhanced production of P450-derived prostanoids, which inhibit the rat outer medullary potassium channel (ROMK). CaSR-induced Ca2+ release from intracellular stores activates calcineurin, thereby suppressing the WNK-SPAK/OSR1 kinase signaling. Similarly, CaSR-induced reduction of intracellular cAMP levels may contribute to WNK-SPAK/OSR1 inactivation as well. The net effect of CaSR activation is the inhibition of WNK-SPAK/OSR1 signaling and suppression of NKCC2 phosphorylation and function. In DCT, CaSR may reside both in the luminal and basolateral membranes. The luminal CaSR activates the WNK4-SPAK pathway by stimulating PKC and inducing the activating phosphorylation of WNK4. In contrast, the basolateral CaSR may suppress WNK4 via stimulation of calcineurin or by interfering with Kir4.1/5.1-mediated potassium sensing and preventing KS-WNK1 from facilitating WNK4 activity. The net effects of CaSR-activation on the WNK-SPAK activity in DCT cells may depend on various modulating factors. T-shaped lines indicate inhibitory CaSR effects, arrows show stimulating CaSR effects, and dashed arrows reflect attenuation of WNK-dependent NKCC or NCC stimulation; the thickness of the arrows reflects strength of effects.

Candidate Homo sapiens genes, from OCR of the figure and alias matching: CASR, WNK4, DCT
